# N5-acyl-L-ornithine-ester hydrolase
KEGG reaction R04070

## Equation
N5-Acyl-L-ornithine ester + H2O <=> N5-Acyl-L-ornithine + Alcohol

## Compounds
* H2O (C00001, H2O)
* Alcohol (C00069, HOR)
* N5-Acyl-L-ornithine (C02858, C6H11N2O3R)
* N5-Acyl-L-ornithine ester (C03625, C6H10N2O3R2)

## Substrate-product pairs
* Alcohol / N5-Acyl-L-ornithine ester (RC00339)
* N5-Acyl-L-ornithine / N5-Acyl-L-ornithine ester (RC00342)

## Enzymes
* fusarinine-C ornithinesterase (EC 3.1.1.48)

## Cross-references
* RHEA: 20168
